Ortholog: PRKR-interacting protein 1
KEGG ortholog K26159
Symbol: PRKRIP1

[Functional classification]
- KEGG Orthology (KO) > Brite Hierarchies > Protein families: genetic information processing > Spliceosome
- Spliceosome > Complex C > Other components > Complex C specific factors

[Genes in model organisms]
- Homo sapiens (human): PRKRIP1
- Mus musculus (house mouse): Prkrip1
- Drosophila melanogaster (fruit fly): CG8441
- Caenorhabditis elegans (nematode): F37A4.2
- Arabidopsis thaliana (thale cress): AT2G15270
- Rattus norvegicus (rat): Prkrip1
- Danio rerio (zebrafish): prkrip1
- Oryza sativa japonica (Japanese rice): 4346377

[References]
- Fica SM et al. A human postcatalytic spliceosome structure reveals essential roles of metazoan factors for exon ligation. Science 363:710-714 (2019) doi:10.1126/science.aaw5569
